mboa-6, Protein MBOA-6 (Caenorhabditis elegans)
===============================================

Lipid-related gene in the LIPID MAPS Proteome Database (LMP007788). Gene ID 175339. UniProt O01925.

Synonyms: CELE_R155.1
EC Number: 2.3.1.-
Catalytic Activity: Acyl-CoA + 1-acyl-sn-glycero-3- phosphatidylserine = CoA + 1,2-diacyl-sn-glycero-3- phosphatidylserine. {ECO:0000269 PubMed:18782225}.
Catalytic Activity: Acyl-CoA + 1-acyl-sn-glycero-3- phosphoethanolamine = CoA + 1,2-diacyl-sn-glycero-3- phosphoethanolamine. {ECO:0000269 PubMed:18782225}.
Catalytic Activity: Acyl-CoA + 1-acyl-sn-glycero-3-phosphocholine = CoA + 1,2-diacyl-sn-glycero-3-phosphocholine. {ECO:0000269 PubMed:18782225}.
Function: Probable acyltransferase which may mediate the conversion of lysophosphatidylcholine (1-acyl-sn-glycero-3- phosphocholine or LPC) into phosphatidylcholine (1,2-diacyl-sn- glycero-3-phosphocholine or PC) (LPCAT activity). May also catalyze the conversion of lysophosphatidylethanolamine (1-acyl-2- hydroxy-sn-glycero-3-phosphoethanolamine or LPE) into phosphatidylethanolamine (1,2-diacyl-sn-glycero-3- phosphoethanolamine or PE) (LPEAT activity), as well as the conversion of lysophosphatidylserine (1-acyl-2-hydroxy-sn-glycero- 3-phospho-L-serine or LPS) into phosphatidylserine (1,2-diacyl-sn- glycero-3-phospho-L-serine or PS) (LPSAT activity). Required for incorporation of arachidonic acid into PC, PE, and PS. {ECO:0000269 PubMed:18782225}.
Pathway: Lipid metabolism; phospholipid metabolism. {ECO:0000269 PubMed:18782225}.
Similarity: Belongs to the membrane-bound acyltransferase family. {ECO:0000305}.
Subcellular Location: Endoplasmic reticulum membrane {ECO:0000250}; Multi-pass membrane protein {ECO:0000305}.
KEGG pathways: Glycerophospholipid metabolism
Reactome pathways: Acyl chain remodelling of PC; Acyl chain remodelling of PE; Acyl chain remodelling of PS
GO function: 1-acylglycerophosphocholine O-acyltransferase activity (IEA); O-acyltransferase activity (ISS)
GO process: nematode larval development (IMP); phosphatidylcholine biosynthetic process (IMP); phosphatidylethanolamine biosynthetic process (IMP); phosphatidylserine biosynthetic process (IMP); positive regulation of growth rate (IMP); post-embryonic body morphogenesis (IMP)
GO component: endoplasmic reticulum (ISS); integral component of membrane (IEA)
Domains: Membrane bound O-acyl transferase, MBOAT